MIR557 (Homo sapiens): relations recorded in Comparative Toxicogenomics Database

MIR557 is affected by 2,3,7,8-tetrachlorodibenzodioxine [PMID 29704546]; benzo[a]pyrene [PMID 27901495].